1-deoxy-D-xylulose 5-phosphate biosynthesis in Desulfotalea psychrophila (strain LSv54 / DSM 12343)

Class: Metabolic intermediate biosynthesis

Sub-pathway: 1-deoxy-D-xylulose 5-phosphate from D-glyceraldehyde 3-phosphate and pyruvate
Step 1 of 1: 1-deoxy-D-xylulose-5-phosphate synthase, gene dxs (DP2700), UniProt Q6AJQ1, EC 2.2.1.7
  D-glyceraldehyde 3-phosphate + pyruvate + H(+) = 1-deoxy-D-xylulose 5-phosphate + CO2 [RHEA:12605]
  Cofactors: Mg(2+), thiamine diphosphate
  Evidence for the pathway: by sequence model
